Coumestrol (part 1 of 8)
Homo sapiens, Comparative Toxicogenomics Database, MeSH D003375

Coumestrol results in increased expression of mRNA:
- AAAS, AARS1, ABAT, ABCE1, ABCF1, ACAT2, ACLY, ACOT4, ACOT7, ACYP1, ADD3, ADK, AGR2, AGR3, AGTRAP, AHSA1, ALDH16A1, ALG6, ALG8, ALYREF, AMD1, AMMECR1, ANAPC5, ANAPC7, ANLN, ANP32A, ANP32E, AP2S1, APOBEC3B, ARHGAP19, ARHGEF26, ARHGEF39, ASF1B, ASPM, ATAD2, ATF2, ATP23, ATP5MC1, AURKA, AURKB, B2M, BAG2, BANF1, BARD1, BCL2L12, BCLAF1, BCS1L, BIRC5, BLM, BLVRB, BORA, BRCA1, BRCA2, BUB1, BUB1B, C19orf48P, C2orf69, C4orf46, C5orf34, C9orf40, CACYBP, CALU, CANT1, CARD8, CARHSP1, CAV1, CBFB, CBR1, CBX5, CCDC167, CCDC34, CCDC47, CCDC51, CCN5, CCNB1, CCNB2, CCNE2, CCNF, CD320, CD44, CDC25A, CDC25C, CDC27, CDC45, CDC5L, CDC6, CDC7, CDCA2, CDCA3, CDCA5, CDCA7L, CDCA8, CDK1, CDK5RAP2, CDKN2C, CDKN3, CDT1, CDV3, CELSR2, CENPA, CENPE, CENPF, CENPH, CENPI, CENPL, CENPM, CENPN, CENPO, CENPQ, CENPS, CENPU, CENPW, CEP15, CEP152, CEP192, CEP55, CEP57, CEP57L1, CEP78, CEP85, CFAP20, CHAC2, CHAF1A, CHAF1B, CHEK1, CHN1, CHRNA5, CISD1, CKAP2L, CKAP5, CKLF, CKS1B, CKS2, CMC2, CMSS1, COA1, COCH, COG4, COL21A1, COMMD4, COQ7, CORO1C, CPAP, CPSF3, CSE1L, CSTF1, CSTF2, CTDSPL2, CTNNAL1, CTPS1 (PMID 19167446)
- CTSC, CTSV, CXCL12, CYB5B, CYP1B1, CYP51A1, CYREN, DARS2, DBF4, DCK, DCLRE1A, DCLRE1B, DCPS, DCTPP1, DDB2, DDIAS, DDX11, DDX39A, DDX56, DEK, DENND1A, DENR, DEPDC1, DEPTOR, DERA, DESI2, DHCR7, DHFR, DHRS2, DHTKD1, DKC1, DLAT, DLGAP5, DNA2, DNAJC9, DNMT1, DONSON, DPAGT1, DPM2, DPY19L1, DSCC1, DSN1, DUT, E2F2, E2F7, E2F8, EBP, ECT2, EED, EFTUD2, EIF2S1, EIF4EBP2, ELOVL2, ELOVL5, ELOVL6, ELOVL7, ELP5, ELP6, EMC9, EMD, ENDOD1, EPS15L1, ERCC6L, ESCO2, ESPL1, EXO1, EXOSC3, EXOSC8, EZH2, FADS1, FAH, FAM111A, ZBED8, FAM216A, FANCD2, FANCG, FANCI, FARSB, FBXO5, FCF1, FDFT1, FDPS, FEN1, FH, FHL2, FIGNL1, FIRRM, FKBP11, FKBP4, FKBP5, FKBPL, FOXM1, FTSJ1, G2E3, GABPB2, GADD45GIP1, GART, GCHFR, GEM, GEMIN2, GEMIN4, GEMIN6, GFRA1, GGA2, GGH, GINS1, GINS2, GINS3, GLA, GLE1, GLMN, GMNN, GOT1, GPATCH11, GPATCH4, GPD2, GPSM2, GPX8, GREB1, GRK6, GRPEL1, GTF2H4, GTSE1, H2AX, H2AZ1, H2AZ2, HACL2, HADH, HAT1, HAUS1, HAUS7, HAUS8, HELLS, HIRIP3, HJURP, HMGB1, HMGB2, HMMR, HNRNPH3, HNRNPU, HNRNPM, HPRT1, HSD17B6, HSD17B8, HSP90B1, HSPA4L, HSPA9, HYLS1, HYPK, IER3 (PMID 19167446)
- IFRD2, IGFLR1, IL17RB, IL20, ILF2, IMP4, IMPA2, INCENP, INO80E, INSIG1, INTS7, IPO11, IPO9, IQGAP3, ISYNA1, ITGAE, ITGB3BP, IVNS1ABP, KCNK5, KCTD9, KDM1A, KIAA0586, KIF11, KIF14, KIF18A, KIF18B, KIF20A, KIF2C, KIFC1, KNL1, KNSTRN, KNTC1, L2HGDH, LAGE3, LAMP1, LBR, LCMT2, LHX2, LIG1, LIN52, LIN7C, LINC00052, LMNB1, LONP1, LRP8, LRR1, LSM2, LSM4, LSM7, LUC7L, LYAR, MAD2L1, MAD2L2, MASTL, MAX, MCAM, MCM10, MCM2, MCM3, MCM4, MCM5, MCM6, MCM7, MCM8, MCUB, MDC1, MEA1, MELK, MEPCE, METTL1, MFAP1, MGAT5, MIS18BP1, MIX23, MKI67, MLH1, MLKL, MMAB, MNS1, MPHOSPH9, MRM2, MRPL37, MRPL57, MRPS26, MRT4, MSH2, MSH6, MTCP1, MTFP1, MTFR2, MTG1, MTHFD1, MYB, MYBL2, MYCBP, MYO19, MYOF, MZT1, NAA15, NAA50, NAB1, NADK2, NANP, NAP1L4, NASP, NBPF11, NCAPD2, NCAPD3, NCAPG, NCAPG2, NCAPH, NCAPH2, NCBP1, NDC1, NDC80, NDE1, NDUFV1, NEIL3, NEK2, NEMP1, NETO2, NEURL1B, NFATC2IP, NMT1, NMU, NNT, NOC3L, NOP2, NOLC1, NOM1, NPEPPS, NPM3, NPY1R, NQO2, NR2C2AP, NRM, NSD2, NUDT1, NUDT21, NUP107, NUP155, NUP205, NUP210, NUP35, NUP37, NUP50, NUP62CL, NUP85, NUSAP1, OARD1 (PMID 19167446)
- OGFOD1, OIP5, OLFM1, ORC1, ORC6, OXCT1, PABIR2, PAGR1, PAICS, PAN2, PARP2, PARPBP, PAXX, PBK, PCDHGC3, PCK2, PCLAF, PCNA, PCP4, PDCD4, PDIA6, PDSS1, PDZK1, PGK1, PGRMC1, PHF10, PHF19, PHGDH, PHTF1, PHTF2, PIH1D1, PIMREG, PIP5K1A, PKIB, PKMYT1, PLK1, PLK4, PMS1, PNP, POC1A, POLA1, POLA2, POLD1, POLD2, POLD3, POLDIP2, POLE, POLE2, POLQ, POLR1B, POLR1H, POLR2D, POLR2E, POLR2G, POLR2H, PPCDC, PPIB, PPIF, PPM1E, PPP5C, PRIM1, PRIM2, PRKDC, PRMT5, PRPF4, PRPS2, PRRC2A, PSIP1, PSMC3, PSMC3IP, PSME2, PSMG3, PSRC1, PTBP1, PTCD3, PTP4A1, PTTG1, RAB31, RAB8A, RACGAP1, RAD1, RAD18, RAD21, RAD51, RAD51AP1, RAD51C, RAD54B, RAD54L, RAE1, RANBP1, RANGAP1, RBBP4, RBBP8, RBBP9, RBM15, RBMX, RCCD1, RECQL4, RERG, RFC2, RFC3, RFC4, RFC5, RHNO1, RMI1, RMI2, RNASEH2A, RNF26, RPA1, RPA3, RPF2, RPL39L, RPN1, RRM1, RRM2, RUVBL2, SAAL1, SACS, SAE1, SAFB, SCD, SDC2, SEC23B, SEC61A1, SELENOI, SELENOT, SEMA3C, SENP1, SEPHS1, SEPTIN8, SEPTIN9, SFN, SFR1, SRSF3, SFXN2, SGF29, SGK3, SGO1, SGO2, SHCBP1, SHMT1, SHMT2, SKA1, SKA2, SKA3, SKAP2, SKP2, SLBP, SLC12A4, SLC1A4 (PMID 19167446)
- SLC25A11, SLC25A15, SLC25A39, SLC27A2, SLC27A3, SLC29A1, SLC2A4RG, SLC31A1, SLC39A4, SLC39A8, SLC5A3, SLC6A14, SLC7A5, SLF1, SLF2, SMC1A, SMC2, SMC4, SNRNP25, SNRPA, SNRPA1, SNRPB, SNRPD1, SNX24, SPAG5, SPC24, SPC25, SPDL1, SPIN4, SPTLC1, SRM, SRPRB, SRRM2, SRRT, SRSF1, SRSF10, SRSF2, SSX2IP, STAG1, STIL, STIP1, STMN1, STRADA, SULF2, SULT2B1, SUPT16H, SUV39H1, SUV39H2, SYCE2, SYNCRIP, SYNE2, SYTL5, TACC3, TAF12, TAF5, TARS2, TATDN2, TCF19, TDP1, TECR, TEDC1, TENT4A, TENT5C, TEX30, TFDP1, TFF3, TFRC, TGIF2, THOC5, THOP1, THSD4, TIMELESS, TIMM21, TIPIN, TK1, TLCD1, TMED8, TMEM106C, TMEM107, TMEM168, FAABTP, TMEM230, TMEM237, TMEM38B, TMEM64, TMEM97, TMPO, TMPRSS3, TMT1A, TMX1, TOE1, TOPBP1, TPD52L1, TPX2, TRA2B, TRIP13, TRMT5, TROAP, TSEN15, TSN, TTK, TUBB, TUBB4B, TUBD1, TUBG1, TYMS, UBE2N, UBE2T, UBR7, UCHL5, UCK2, UHRF1, UMPS, UNG, UPF3B, UQCC2, UQCC3, USP1, USP5, VARS1, VARS2, VDAC1, VPS45, VRK1, WDHD1, WDR4, WDR54, WDR76, WRAP53, XPO7, XRCC6, YBX1, TSLIG1, ZCCHC10, ZDHHC6, ZNF367, ZNF703, ZWILCH, ZWINT (PMID 19167446)
- CCND1 (PMID 19800779)
- NR1I2 (PMID 29933105)
- PGR (PMID 11867264)
- TFF1 (PMID 22562034)

Coumestrol results in decreased expression of mRNA:
- ABCD3, ABHD11, ABHD16A, ABI1, ABRAXAS1, ACSL3, ACSS3, ACVR1, AFF4, AGAP1, AGO2, AGPAT3, AHCYL1, AJUBA, AKAP13, ALCAM, ALDH3B2, ALKBH7, ALS2, AMOTL2, ANO6, APOD, APP, AQP3, ARFGEF2, ARFGEF3, ARHGAP39, ARID4B, ARLN, ARNT, ARRDC3, ARSD, ASAP1, ATF3, ATG14, ATOSA, ATP2B1, ATP2C1, ATP6V0E1, ATP8B1, ATP8B2, ATP9A, AUTS2, CSRNP1, B3GNT5, BAG3, BAG5, BAZ2A, BCKDHB, BCL9L, BCLAF3, BHLHE40, BLOC1S6, BLZF1, BMERB1, BMF, BMP7, BNIP3L, BRD3, BRI3, BTBD7, BTG1, BTG2, C18orf32, C1orf115, C3orf52, C9orf152, CADM1, CAMK1D, CAMK2D, CAMK2N1, CBLB, CBX4, CCDC88C, CCNG2, CCNI, CCPG1, CD55, CDC14B, CDC42BPB, CDK13, CDKN1A, CDKN1C, CDKN2AIP, CDKN2B, CDS1, CDYL, CFLAR, CGN, CHD6, FOXN3, CKAP4, CLN8, CLTRN, CMTM8, COBL, COG5, COG6, COMT, COPS2, CORO1B, CORO2A, CPE, CRACD, CRY1, CSNK1A1, CSNK1G1, CSNK1G3, CSNK2A2, CSRNP2, CSTA, CTBP1, CTNND1, CTNND2, CTSB, CTSH, CYFIP2, CYRIB, CYTH2, DAAM1, DBN1, DCAF5, DCLK1, DDAH2, DDIT4, DENND11, DENND1B, DENND1C, DHRS7, DICER1, DIXDC1, DMAC2L, DNAJA2, DNAJB9, DNAJC1, DNAJC16, DOCK8, DOCK8-AS1, DOP1B, DSC2, DTNA, DUSP10, DUSP22, DYNC1LI1, E2F5, EDEM3, EDN1, EFHD1, EFNA1, EFNB2 (PMID 19167446)
- EFNB3, EHMT1, EIF2AK3, EIF4G3, ELK3, ELMO2, ENC1, ENTPD2, ENTPD4, EPB41L2, EPB41L5, ERBB3, ERRFI1, ESYT2, ETNK1, EVI5, EXT1, F2R, F2RL1, FAM107B, FAM110B, FAM110C, FAM149B1, FAM161B, FAM169A, FAM174B, MIMS2, FAM222B, FAM43A, FBLIM1, FBXL5, FGFR1, FLCN, FMNL2, FNBP1L, FNDC3B, FOXD1, FOXO3, FRMD3, FRMD6, FUCA1, FYCO1, GADD45A, GALNT10, GALNT7, GATA3, GATAD1, GDF15, GDPD3, GLS, GNAI1, GNAQ, GNL3L, GNS, GOLGA2, GPATCH2L, GPR137B, GPR160, GPRC5A, GPRC5C, GRB10, GULP1, H1-2, H2AC11, H2AC13, H2AC15, H2AC6, H2AC8, H2BC10, H2BC12, H2BC21, H2BC4, H2BC5, H2BC6, H2BC7, H2BC8, H2BC9, H3C10, H3C4, H4C8, HAUS2, HBP1, HECTD3, HELZ2, HERPUD2, HIPK1, HIPK2, HIVEP1, HOXC13, HYCC2, ID3, IDI1, IER5L, IFT122, IGFBP5, INPP4B, IP6K2, IQCK, IRF2BP2, IRF6, IRS2, ITPR1, JAG1, JUN, JUNB, JUP, KAT2B, KAT6A, KATNIP, KDM1B, KDM3A, KDM5A, KDM5B, KIAA0513, KIAA1191, KLF12, KLF4, KLF6, KLF9, KLHDC10, KLHL24, KMT2D, KMT2E, KMT5B, KPNA3, KPNA4, KRAS, KRCC1, KRT80, KTN1, L1CAM, LACTB, LARP6, LEPR, LGALS8, LIG4, LIMA1, LIN7A, LMCD1, LRP10, LRRC8E, LYN, MAFF, MAGED2, MAGI1, MALAT1, MAN2A1, MAP1B, MAP1LC3B, MAP2K3 (PMID 19167446)
- MAP4K4, MARCHF7, MARCKS, MATN3, MB21D2, MEAF6, MEF2A, MEIS3P1, METAP2, MGA, MGLL, MICALL1, MICALL2, MKNK2, MLF1, MOAP1, MORF4L2, MOSPD1, MSH3, MSX2, MTUS1, MVP, MXD4, MXI1, MXRA7, MYCBP2, MYH14, MYLIP, MYO1B, MYO5A, MYO6, N4BP1, N4BP2L1, NANOS1, NATD1, NBEA, NCOA1, NCOA3, NCOA7, NDFIP1, NDUFS8, NEBL, NECTIN2, NEDD4L, NEDD9, NELL2, NEU1, NFKBIA, NINL, NOTCH3, NPAS3, NPHP3, NPNT, NR2C1, NR2F2, NR3C1, NT5E, NTN4, NUAK1, NXPE3, OBSL1, OGA, OPTN, OSTM1, OTUD1, OXTR, PAIP1, PAPOLA, PAQR5, PARD3, PARVA, PATJ, PAWR, PCBP2, PCDH10, PCMTD1, PCSK6, PCTP, PDCD6IP, PDLIM1, PDP1, PERP, PGF, PGM2L1, PGRMC2, PHACTR2, PHF20L1, PHOSPHO2, PHYKPL, PICALM, PIK3C2A, PINK1, PLEKHA5, PLEKHB2, PLEKHF2, PLLP, PLPP6, PLXNB2, PLXND1, PMEPA1, PNPLA8, PNRC1, PPL, PPM1A, PPP1R12A, PPP1R13L, PPP1R15A, PPP1R2, PPP2R3A, PPP2R5E, PRKACB, PRKCH, PRR15, PRSS23, PRSS8, PSD3, PTEN, PTPN1, PTPN12, PTPN21, PTPRF, PTPRK, R3HDM2, RAB11FIP1, RAB14, RAB24, RAB29, RAB33B, RAB40B, RAB6A, RAI1, RALGAPA1, RASA1, RASEF, RB1CC1, RBL2, RBM41, RBMS1, RCBTB1, RDH13, REEP5, RFTN1, RHBDF1, RHOQ, RICTOR, RIOX2, RMDN2, RND3, RNF144B, RNF19A (PMID 19167446)
- RPL31, RPL37A, RRAGC, RRP15, RSF1, RSU1, RTN2, RUNDC3A, RUNDC3B, RXYLT1, RYK, S1PR3, SALL4, SAMD4A, SASH1, SAT1, SATB2, SEC24D, SELENOP, SERHL, SERINC1, SERPINB1, SESN2, SFXN1, SGCG, SH3BGRL, SH3BP4, SH3D19, SH3RF1, SH3YL1, SHROOM3, SIRT1, SKIL, SLC12A2, SLC12A8, SLC17A5, SLC22A23, SLC25A29, SLC25A37, SLC30A1, SLC35A3, SLC35D2, SLC35E1, SLC7A11, SMAD3, SMC5, SMIM14, SNAP23, SNAPC3, SNX13, SNX25, SNX9, SOCS5, SOX4, SOX9, SPART, SPATA20, SPATA2L, SPATA7, SPIRE2, SPRED2, SQSTM1, SRARP, SRI, ST8SIA4, STAT3, STC1, STK4, STON2, STRN3, STX17, SVBP, SWAP70, SYNGR3, SYNJ2BP, SYT17, SYTL2, TAB2, TAOK1, TAOK3, TBC1D24, TBL1X, TC2N, TES, TGFB2, TGIF1, TIMP2, TIMP3, TLK2, TLNRD1, TM6SF1, TMC4, TMEM106B, TMEM150A, TMEM150C, TMEM181, CDC50A, TMEM45B, TMTC2, TNFRSF21, TOB2, TP53INP1, TP53INP2, TRAPPC2, TRAPPC8, TRERF1, TRIB1, TRIOBP, TRMT10A, TSC2, TSC22D3, TSPAN31, TTC39B, TTC9, TUG1, TULP4, UBALD2, UBE2D1, UBE2D2, UBE2H, UBE2QL1, UBE2W, UGDH, UHMK1, USP4, USP40, USP54, VAT1, VEGFA, VGLL4, VPS13C, CHMP3, VPS41, WASH3P, WASHC4, WBP1, WIPI1, WIPI2, WSB2, WWC2, WWC3, WWP1, YPEL2, YPEL5, YWHAB, ZBTB1, ZBTB10, ZBTB38, ZBTB4, ZBTB46 (PMID 19167446)
- ZC2HC1A, ZDHHC17, ZDHHC7, ZFPM1, ZFYVE1, ZG16B, ZIC1, ZKSCAN1, ZMIZ1, ZNF117, ZNF12, ZNF124, ZNF160, ZNF226, ZNF260, ZNF277, ZNF292, ZNF350, ZNF354A, ZNF395, ZNF44, ZNF467, ZNF496, ZNF561, ZNF587, ZNF623, ZNF627, ZNF654, ZNF678, ZNF750, ZNF776, ZNF785, ZNF91, ZSWIM8, ZYX (PMID 19167446)
- AR (PMID 11867264)
- IL2 (PMID 16696175)

Coumestrol results in decreased expression of protein:
- BCL2, CCNA2 (PMID 20623010)
- CCNE1, CDK2 (PMID 28986287)
- IL2, NFKB1 (PMID 16696175)
- ESR1 (PMID 11867264)

Coumestrol binds to protein:
- BAX, BCL2 (PMID 28986287)
- ESR1 (PMID 11162928)
- ESR2 (PMID 11518614)
- SHBG (PMID 25349334)

Coumestrol results in increased expression of protein:
- BAX, CASP3, CASP9 (PMID 28986287)
- CCNA2 (PMID 20623010)

Coumestrol results in increased activity of protein:
- ESR1, ESR2 (PMID 16118406)
- NR1I2 (PMID 29933105)

Coumestrol binds to protein modified form:
- ESR1 (PMID 29152682)

Coumestrol results in increased expression of protein modified form:
- H2AX (PMID 28986287)

Interactions in context:
- [Coumestrol co-treated with 2,3-bis(3'-hydroxybenzyl)butyrolactone] results in increased expression of AAAS mRNA (PMID 19167446)
- [Coumestrol co-treated with 2,3-bis(3'-hydroxybenzyl)butyrolactone] results in decreased expression of ABCC5 mRNA (PMID 19167446)
- [Coumestrol co-treated with 2,3-bis(3'-hydroxybenzyl)butyrolactone] results in increased expression of ABCF1 mRNA (PMID 19167446)
- [Coumestrol co-treated with 2,3-bis(3'-hydroxybenzyl)butyrolactone] results in decreased expression of ABCG1 mRNA (PMID 19167446)
- [Coumestrol co-treated with Resveratrol] results in decreased expression of ABCG1 mRNA (PMID 19167446)
- [Coumestrol co-treated with 2,3-bis(3'-hydroxybenzyl)butyrolactone] results in decreased expression of ABHD11 mRNA (PMID 19167446)
- [Coumestrol co-treated with Resveratrol] results in decreased expression of ABHD11 mRNA (PMID 19167446)
- [Coumestrol co-treated with 2,3-bis(3'-hydroxybenzyl)butyrolactone] results in increased expression of ABHD12 mRNA (PMID 19167446)
- [Coumestrol co-treated with 2,3-bis(3'-hydroxybenzyl)butyrolactone] results in decreased expression of ACAA2 mRNA (PMID 19167446)
- [Coumestrol co-treated with 2,3-bis(3'-hydroxybenzyl)butyrolactone] results in increased expression of ACAT2 mRNA (PMID 19167446)
- [Coumestrol co-treated with 2,3-bis(3'-hydroxybenzyl)butyrolactone] results in decreased expression of ACBD3 mRNA (PMID 19167446)
- [Coumestrol co-treated with 2,3-bis(3'-hydroxybenzyl)butyrolactone] results in decreased expression of ACKR3 mRNA (PMID 19167446)
- [Coumestrol co-treated with 2,3-bis(3'-hydroxybenzyl)butyrolactone] results in increased expression of ACLY mRNA (PMID 19167446)
- [Coumestrol co-treated with 2,3-bis(3'-hydroxybenzyl)butyrolactone] results in increased expression of ACOT4 mRNA (PMID 19167446)
- [Coumestrol co-treated with Resveratrol] results in increased expression of ACOT4 mRNA (PMID 19167446)
- [Coumestrol co-treated with 2,3-bis(3'-hydroxybenzyl)butyrolactone] results in increased expression of ACOT7 mRNA (PMID 19167446)
- [Coumestrol co-treated with Resveratrol] results in increased expression of ACOT7 mRNA (PMID 19167446)
- [Coumestrol co-treated with 2,3-bis(3'-hydroxybenzyl)butyrolactone] results in increased expression of ACYP1 mRNA (PMID 19167446)
- [Coumestrol co-treated with Resveratrol] results in increased expression of ACYP1 mRNA (PMID 19167446)
- [Coumestrol co-treated with 2,3-bis(3'-hydroxybenzyl)butyrolactone] results in increased expression of ADAT1 mRNA (PMID 19167446)
- [Coumestrol co-treated with 2,3-bis(3'-hydroxybenzyl)butyrolactone] results in increased expression of ADD3 mRNA (PMID 19167446)
- [Coumestrol co-treated with Resveratrol] results in increased expression of ADD3 mRNA (PMID 19167446)
- [Coumestrol co-treated with ESR1 protein] results in increased expression of ADRA2A mRNA (PMID 18310284)
- ESR2 protein affects the reaction [[Coumestrol co-treated with ESR1 protein] results in increased expression of ADRA2A mRNA] (PMID 18310284)
- [Coumestrol co-treated with 2,3-bis(3'-hydroxybenzyl)butyrolactone] results in decreased expression of AFAP1 mRNA (PMID 19167446)
- [Coumestrol co-treated with 2,3-bis(3'-hydroxybenzyl)butyrolactone] results in decreased expression of AFF4 mRNA (PMID 19167446)
- [Coumestrol co-treated with 2,3-bis(3'-hydroxybenzyl)butyrolactone] results in increased expression of AGR2 mRNA (PMID 19167446)
- [Coumestrol co-treated with Resveratrol] results in increased expression of AGR2 mRNA (PMID 19167446)
- [Coumestrol co-treated with 2,3-bis(3'-hydroxybenzyl)butyrolactone] results in increased expression of AGR3 mRNA (PMID 19167446)
- [Coumestrol co-treated with Resveratrol] results in increased expression of AGR3 mRNA (PMID 19167446)
- [Coumestrol co-treated with 2,3-bis(3'-hydroxybenzyl)butyrolactone] results in decreased expression of AJUBA mRNA (PMID 19167446)
- [Coumestrol co-treated with 2,3-bis(3'-hydroxybenzyl)butyrolactone] results in decreased expression of AKAP13 mRNA (PMID 19167446)
- [Coumestrol co-treated with Resveratrol] results in decreased expression of ALDH3B2 mRNA (PMID 19167446)
- [Coumestrol co-treated with Resveratrol] results in decreased expression of ALDH4A1 mRNA (PMID 19167446)
- [Coumestrol co-treated with 2,3-bis(3'-hydroxybenzyl)butyrolactone] results in increased expression of ALG6 mRNA (PMID 19167446)
- [Coumestrol co-treated with 2,3-bis(3'-hydroxybenzyl)butyrolactone] results in increased expression of ALG8 mRNA (PMID 19167446)
- [Coumestrol binds to ESR1 protein] which results in increased activity of ALPL protein (PMID 12650720)
- Fulvestrant inhibits the reaction [[Coumestrol binds to ESR1 protein] which results in increased activity of ALPL protein] (PMID 12650720)
- [Coumestrol co-treated with 2,3-bis(3'-hydroxybenzyl)butyrolactone] results in increased expression of AMD1 mRNA (PMID 19167446)
- [Coumestrol co-treated with Resveratrol] results in increased expression of AMD1 mRNA (PMID 19167446)
- [Coumestrol co-treated with Resveratrol] results in increased expression of AMFR mRNA (PMID 19167446)
- [Coumestrol co-treated with 2,3-bis(3'-hydroxybenzyl)butyrolactone] results in increased expression of AMMECR1 mRNA (PMID 19167446)
- [Coumestrol co-treated with Resveratrol] results in increased expression of AMMECR1 mRNA (PMID 19167446)
- [Coumestrol co-treated with 2,3-bis(3'-hydroxybenzyl)butyrolactone] results in decreased expression of AMOTL2 mRNA (PMID 19167446)
- [Coumestrol co-treated with Resveratrol] results in increased expression of ANKRD18A mRNA (PMID 19167446)
- [Coumestrol co-treated with 2,3-bis(3'-hydroxybenzyl)butyrolactone] results in increased expression of ANLN mRNA (PMID 19167446)
- [Coumestrol co-treated with ESR1 protein] results in increased expression of ANLN mRNA (PMID 18310284)
- [Coumestrol co-treated with Resveratrol] results in increased expression of ANLN mRNA (PMID 19167446)
- ESR2 protein affects the reaction [[Coumestrol co-treated with ESR1 protein] results in increased expression of ANLN mRNA] (PMID 18310284)
- [Coumestrol co-treated with 2,3-bis(3'-hydroxybenzyl)butyrolactone] results in decreased expression of ANO6 mRNA (PMID 19167446)
- [Coumestrol co-treated with 2,3-bis(3'-hydroxybenzyl)butyrolactone] results in increased expression of ANP32E mRNA (PMID 19167446)
- [Coumestrol co-treated with ESR1 protein] results in increased expression of ANP32E mRNA (PMID 18310284)
- [Coumestrol co-treated with Resveratrol] results in increased expression of ANP32E mRNA (PMID 19167446)
- ESR2 protein affects the reaction [[Coumestrol co-treated with ESR1 protein] results in increased expression of ANP32E mRNA] (PMID 18310284)
- [Coumestrol co-treated with 2,3-bis(3'-hydroxybenzyl)butyrolactone] results in decreased expression of ANXA2 mRNA (PMID 19167446)
- [Coumestrol co-treated with 2,3-bis(3'-hydroxybenzyl)butyrolactone] results in decreased expression of ANXA2P2 mRNA (PMID 19167446)
- [Coumestrol co-treated with 2,3-bis(3'-hydroxybenzyl)butyrolactone] results in decreased expression of ANXA3 mRNA (PMID 19167446)
- [Coumestrol co-treated with 2,3-bis(3'-hydroxybenzyl)butyrolactone] results in increased expression of ANXA9 mRNA (PMID 19167446)
- [Coumestrol co-treated with 2,3-bis(3'-hydroxybenzyl)butyrolactone] results in increased expression of AP1B1 mRNA (PMID 19167446)
- [Coumestrol co-treated with 2,3-bis(3'-hydroxybenzyl)butyrolactone] results in increased expression of AP1M1 mRNA (PMID 19167446)
- [Coumestrol co-treated with 2,3-bis(3'-hydroxybenzyl)butyrolactone] results in decreased expression of APBB2 mRNA (PMID 19167446)
- [Coumestrol co-treated with 2,3-bis(3'-hydroxybenzyl)butyrolactone] results in increased expression of APOBEC3B mRNA (PMID 19167446)
- [Coumestrol co-treated with Resveratrol] results in increased expression of APOBEC3B mRNA (PMID 19167446)
- [Coumestrol co-treated with 2,3-bis(3'-hydroxybenzyl)butyrolactone] results in decreased expression of AQP3 mRNA (PMID 19167446)
- Coumestrol inhibits the reaction [Stanozolol binds to and results in increased activity of AR protein] (PMID 29162470)
- [Coumestrol co-treated with 2,3-bis(3'-hydroxybenzyl)butyrolactone] results in decreased expression of ARFGEF3 mRNA (PMID 19167446)
- [Coumestrol co-treated with Resveratrol] results in decreased expression of ARFGEF3 mRNA (PMID 19167446)
- [Coumestrol co-treated with 2,3-bis(3'-hydroxybenzyl)butyrolactone] results in increased expression of ARHGDIA mRNA (PMID 19167446)
- [Coumestrol co-treated with 2,3-bis(3'-hydroxybenzyl)butyrolactone] results in increased expression of ARHGEF26 mRNA (PMID 19167446)
- [Coumestrol co-treated with 2,3-bis(3'-hydroxybenzyl)butyrolactone] results in decreased expression of ARHGEF37 mRNA (PMID 19167446)
- [Coumestrol co-treated with 2,3-bis(3'-hydroxybenzyl)butyrolactone] results in increased expression of ARL3 mRNA (PMID 19167446)
- [Coumestrol co-treated with Resveratrol] results in increased expression of ARL3 mRNA (PMID 19167446)
- [Coumestrol co-treated with 2,3-bis(3'-hydroxybenzyl)butyrolactone] results in decreased expression of ARX mRNA (PMID 19167446)
- [Coumestrol co-treated with 2,3-bis(3'-hydroxybenzyl)butyrolactone] results in decreased expression of ASAP1 mRNA (PMID 19167446)
- [Coumestrol co-treated with Resveratrol] results in decreased expression of ASAP1 mRNA (PMID 19167446)
- [Coumestrol co-treated with 2,3-bis(3'-hydroxybenzyl)butyrolactone] results in increased expression of ASF1B mRNA (PMID 19167446)
- [Coumestrol co-treated with Resveratrol] results in increased expression of ASF1B mRNA (PMID 19167446)
- [Coumestrol co-treated with 2,3-bis(3'-hydroxybenzyl)butyrolactone] results in increased expression of ASPM mRNA (PMID 19167446)
- [Coumestrol co-treated with ESR1 protein] results in increased expression of ASPM mRNA (PMID 18310284)
- [Coumestrol co-treated with Resveratrol] results in increased expression of ASPM mRNA (PMID 19167446)
- ESR2 protein affects the reaction [[Coumestrol co-treated with ESR1 protein] results in increased expression of ASPM mRNA] (PMID 18310284)
- [Coumestrol co-treated with 2,3-bis(3'-hydroxybenzyl)butyrolactone] results in increased expression of ATAD2 mRNA (PMID 19167446)
- [Coumestrol co-treated with Resveratrol] results in increased expression of ATAD2 mRNA (PMID 19167446)
- [Coumestrol co-treated with 2,3-bis(3'-hydroxybenzyl)butyrolactone] results in decreased expression of ATF3 mRNA (PMID 19167446)
- [Coumestrol co-treated with 2,3-bis(3'-hydroxybenzyl)butyrolactone] results in increased expression of ATF5 mRNA (PMID 19167446)
- [Coumestrol co-treated with 2,3-bis(3'-hydroxybenzyl)butyrolactone] results in decreased expression of ATOSA mRNA (PMID 19167446)
- [Coumestrol co-treated with Resveratrol] results in decreased expression of ATOSA mRNA (PMID 19167446)
- [Coumestrol co-treated with 2,3-bis(3'-hydroxybenzyl)butyrolactone] results in decreased expression of ATP1B1 mRNA (PMID 19167446)
- [Coumestrol co-treated with 2,3-bis(3'-hydroxybenzyl)butyrolactone] results in increased expression of ATP23 mRNA (PMID 19167446)
- [Coumestrol co-treated with Resveratrol] results in decreased expression of ATP2A3 mRNA (PMID 19167446)
- [Coumestrol co-treated with 2,3-bis(3'-hydroxybenzyl)butyrolactone] results in decreased expression of ATP2B1 mRNA (PMID 19167446)
- [Coumestrol co-treated with 2,3-bis(3'-hydroxybenzyl)butyrolactone] results in decreased expression of ATP2C1 mRNA (PMID 19167446)
- [Coumestrol co-treated with 2,3-bis(3'-hydroxybenzyl)butyrolactone] results in increased expression of ATP5MC1 mRNA (PMID 19167446)
- [Coumestrol co-treated with Resveratrol] results in increased expression of ATP5MC1 mRNA (PMID 19167446)
- [Coumestrol co-treated with 2,3-bis(3'-hydroxybenzyl)butyrolactone] results in decreased expression of ATP6V0E1 mRNA (PMID 19167446)
- [Coumestrol co-treated with Resveratrol] results in decreased expression of ATP8B2 mRNA (PMID 19167446)
- [Coumestrol co-treated with 2,3-bis(3'-hydroxybenzyl)butyrolactone] results in decreased expression of ATP9A mRNA (PMID 19167446)
- [Coumestrol co-treated with 2,3-bis(3'-hydroxybenzyl)butyrolactone] results in decreased expression of ATXN1 mRNA (PMID 19167446)
- [Coumestrol co-treated with 2,3-bis(3'-hydroxybenzyl)butyrolactone] results in increased expression of AURKA mRNA (PMID 19167446)
- [Coumestrol co-treated with ESR1 protein] results in increased expression of AURKA mRNA (PMID 18310284)
- [Coumestrol co-treated with Resveratrol] results in increased expression of AURKA mRNA (PMID 19167446)
- ESR2 protein affects the reaction [[Coumestrol co-treated with ESR1 protein] results in increased expression of AURKA mRNA] (PMID 18310284)
- [Coumestrol co-treated with 2,3-bis(3'-hydroxybenzyl)butyrolactone] results in increased expression of AURKB mRNA (PMID 19167446)
- [Coumestrol co-treated with Resveratrol] results in increased expression of AURKB mRNA (PMID 19167446)
- [Coumestrol co-treated with Resveratrol] results in decreased expression of AUTS2 mRNA (PMID 19167446)
- [Coumestrol co-treated with 2,3-bis(3'-hydroxybenzyl)butyrolactone] results in decreased expression of AXUD1 mRNA (PMID 19167446)
- [Coumestrol co-treated with 2,3-bis(3'-hydroxybenzyl)butyrolactone] results in increased expression of B3GALNT1 mRNA (PMID 19167446)
- [Coumestrol co-treated with 2,3-bis(3'-hydroxybenzyl)butyrolactone] results in decreased expression of B3GNT5 mRNA (PMID 19167446)
- [Coumestrol co-treated with Resveratrol] results in decreased expression of B3GNT5 mRNA (PMID 19167446)
- [Coumestrol co-treated with 2,3-bis(3'-hydroxybenzyl)butyrolactone] results in decreased expression of BACE1 mRNA (PMID 19167446)
- [Coumestrol co-treated with 2,3-bis(3'-hydroxybenzyl)butyrolactone] results in decreased expression of BACE2 mRNA (PMID 19167446)
- [Coumestrol co-treated with Resveratrol] results in increased expression of BAG2 mRNA (PMID 19167446)
- [Coumestrol co-treated with 2,3-bis(3'-hydroxybenzyl)butyrolactone] results in decreased expression of BAG3 mRNA (PMID 19167446)
- [Coumestrol co-treated with 2,3-bis(3'-hydroxybenzyl)butyrolactone] results in increased expression of BARD1 mRNA (PMID 19167446)
- [Coumestrol co-treated with Resveratrol] results in increased expression of BARD1 mRNA (PMID 19167446)
- [Coumestrol co-treated with Resveratrol] results in decreased expression of BBS1 mRNA (PMID 19167446)
- [Coumestrol co-treated with 2,3-bis(3'-hydroxybenzyl)butyrolactone] results in decreased expression of BCAR3 mRNA (PMID 19167446)
- [Coumestrol co-treated with Resveratrol] results in decreased expression of BCAR3 mRNA (PMID 19167446)
- [Coumestrol co-treated with Resveratrol] results in decreased expression of BCAS3 mRNA (PMID 19167446)
- [Coumestrol co-treated with 2,3-bis(3'-hydroxybenzyl)butyrolactone] results in increased expression of BCL2 mRNA (PMID 19167446)
- [Coumestrol co-treated with 2,3-bis(3'-hydroxybenzyl)butyrolactone] results in increased expression of BCL2L12 mRNA (PMID 19167446)
- [Coumestrol co-treated with Resveratrol] results in increased expression of BCL2L12 mRNA (PMID 19167446)
- [Coumestrol co-treated with 2,3-bis(3'-hydroxybenzyl)butyrolactone] results in decreased expression of BCL3 mRNA (PMID 19167446)
- [Coumestrol co-treated with Resveratrol] results in decreased expression of BCL3 mRNA (PMID 19167446)
- [Coumestrol co-treated with 2,3-bis(3'-hydroxybenzyl)butyrolactone] results in decreased expression of BCL9 mRNA (PMID 19167446)
- [Coumestrol co-treated with 2,3-bis(3'-hydroxybenzyl)butyrolactone] results in decreased expression of BEX2 mRNA (PMID 19167446)
- [Coumestrol co-treated with 2,3-bis(3'-hydroxybenzyl)butyrolactone] results in decreased expression of BHLHE40 mRNA (PMID 19167446)
- [Coumestrol co-treated with Resveratrol] results in decreased expression of BHLHE40 mRNA (PMID 19167446)
- [Coumestrol co-treated with Resveratrol] results in decreased expression of BIK mRNA (PMID 19167446)
- [Coumestrol co-treated with ESR1 protein] results in increased expression of BIN3 mRNA (PMID 18310284)
- ESR2 protein affects the reaction [[Coumestrol co-treated with ESR1 protein] results in increased expression of BIN3 mRNA] (PMID 18310284)
- [Coumestrol co-treated with 2,3-bis(3'-hydroxybenzyl)butyrolactone] results in increased expression of BIRC5 mRNA (PMID 19167446)
- [Coumestrol co-treated with Resveratrol] results in increased expression of BIRC5 mRNA (PMID 19167446)
- [Coumestrol co-treated with 2,3-bis(3'-hydroxybenzyl)butyrolactone] results in increased expression of BLM mRNA (PMID 19167446)
- [Coumestrol co-treated with Resveratrol] results in increased expression of BLM mRNA (PMID 19167446)
- [Coumestrol co-treated with 2,3-bis(3'-hydroxybenzyl)butyrolactone] results in decreased expression of BLNK mRNA (PMID 19167446)
- [Coumestrol co-treated with Resveratrol] results in decreased expression of BLNK mRNA (PMID 19167446)
- [Coumestrol co-treated with 2,3-bis(3'-hydroxybenzyl)butyrolactone] results in increased expression of BLTP2 mRNA (PMID 19167446)
- [Coumestrol co-treated with 2,3-bis(3'-hydroxybenzyl)butyrolactone] results in decreased expression of BMERB1 mRNA (PMID 19167446)
- [Coumestrol co-treated with Resveratrol] results in decreased expression of BMERB1 mRNA (PMID 19167446)
- [Coumestrol co-treated with 2,3-bis(3'-hydroxybenzyl)butyrolactone] results in decreased expression of BMF mRNA (PMID 19167446)
- [Coumestrol co-treated with Resveratrol] results in decreased expression of BMF mRNA (PMID 19167446)
- Coumestrol inhibits the reaction [menatetrenone promotes the reaction [Phosphates results in increased expression of BMP2 mRNA]] (PMID 31843813)
- Coumestrol inhibits the reaction [menatetrenone results in increased expression of BMP2 mRNA] (PMID 31843813)
- Coumestrol inhibits the reaction [menatetrenone results in increased susceptibility to BMP2 protein] (PMID 31843813)
